Reaction: actinorhodin [side 1] + H(+) [side 2] + ADP [side 2] + phosphate [side 2] = actinorhodin [side 2] + ATP [side 2] + H2O [side 2]
Mass and charge balanced. Transport between compartments.

The same reaction in each source database:
- ModelSEED: H2O [inside] + ATP [inside] + Actinorhodin [inside] = ADP [inside] + Phosphate [inside] + H+ [inside] + Actinorhodin [outside]

Names: xenobiotic-transporting ATPase; 3.6.3.44-RXN.ce.metaexp.CPD1A0-6123_CPD1A0-6123; ATP phosphohydrolase (steroid-exporting); ATP phosphohydrolase (xenobiotic-exporting); MDR protein; P-glycoprotein; PDR protein; multidrug-resistance protein; pleiotropic-drug-resistance protein; steroid-transporting ATPase
EC numbers: 3.6.3.44 (Transferred entry: 7.6.2.2)
Source identifiers: ModelSEED rxn18884
MetaNetX MNXR175186
